Published model iRS1563: Sphingolipid metabolism
Organism: Zea mays
13 reactions and 21 genes.
The model file names no subsystems; reactions are grouped by the subsystem or pathway that their identifiers have in BiGG, VMH, KEGG or MetaCyc, so a group may be only a fragment of its pathway.

reaction | equation | compartment | EC | gene rule | PMID
R01281_c: Palmitoyl-CoA:L-serine C-palmitoyltransferase (decarboxylating) | L-Serine + H+ + Palmitoyl-CoA => CoA + CO2 + 3-Dehydrosphinganine | cytoplasm | - | LOC103647427 [GRMZM2G127717] | -
R02978_c: Sphinganine:NADP+ 3-oxidoreductase | NADP+ + Sphinganine <=> NADPH + H+ + 3-Dehydrosphinganine | cytoplasm | - | LOC541990 [GRMZM2G146246] or LOC541990 [GRMZM2G146246] or LOC100216831 [GRMZM2G042040] or LOC541990 [GRMZM2G146246] or LOC103650740 [GRMZM2G052625] or LOC542587 [GRMZM2G028556] or LOC103650740 [GRMZM2G052625] or LOC542587 [GRMZM2G028556] or LOC541990 [GRMZM2G146246] or LOC541990 [GRMZM2G146246] or LOC541828 [GRMZM2G096153] or LOC541991 [GRMZM2G129357] | -
R01498_c: D-Glucosyl-N-acylsphingosine glucohydrolase | H2O + Glucosylceramide <=> D-Glucose + N-Acylsphingosine | cytoplasm | - | LOC732837 [GRMZM2G035213] | -
R02541_c: Sphingomyelin cholinephosphohydrolase | H2O + Sphingomyelin <=> H+ + N-Acylsphingosine + Choline phosphate | cytoplasm | - | LOC103646858 [GRMZM2G141383] | -
R01926_c: ATP:sphingosine 1-phosphotransferase; sphingosine kinase | ATP + Sphingosine <=> ADP + Sphingosine 1-phosphate | cytoplasm | - | LOC541990 [GRMZM2G146246] or LOC541990 [GRMZM2G146246] or LOC100216831 [GRMZM2G042040] or LOC541990 [GRMZM2G146246] or LOC103650740 [GRMZM2G052625] or LOC542587 [GRMZM2G028556] or LOC103650740 [GRMZM2G052625] or LOC542587 [GRMZM2G028556] or LOC541990 [GRMZM2G146246] or LOC541990 [GRMZM2G146246] or LOC541828 [GRMZM2G096153] or LOC541991 [GRMZM2G129357] | -
R06516_c: sphingosine-1-phosphate palmitaldehyde-lyase (phosphoethanolamine-forming) | Sphingosine 1-phosphate => Ethanolamine phosphate + Hexadecenal | cytoplasm | - | GRMZM2G043762 | -
R02978_p: Sphinganine:NADP+ 3-oxidoreductase | NADP+ + Sphinganine <=> NADPH + H+ + 3-Dehydrosphinganine | plastid | - | LOC100273383 [GRMZM2G025832] | -
R03354_c: rxn02408 | UDP-D-galactose + Glucosylceramide <=> UDP + H+ + beta-D-Galactosyl-1,4-beta-D-glucosylceramide | cytoplasm | - | LOC541968 [GRMZM2G135893] or LOC100272844 [GRMZM2G012479] or LOC541968 [GRMZM2G135893] or LOC100283257 [GRMZM2G329144] or LOC541968 [GRMZM2G135893] or LOC541968 [GRMZM2G135893] or LOC100272844 [GRMZM2G012479] | -
R04019_c: Digalactosylceramide galactohydrolase | H2O + Digalactosylceramide => D-Galactose + Galactosylceramide | cytoplasm | - | GRMZM2G163338 and LOC100217128 [GRMZM2G033515] and LOC100274592 [GRMZM2G432128] and LOC100191657 [GRMZM2G082581] | -
R06518_c: N-acylsphingosine amidohydrolase | H2O + Dihydroceramide <=> Fatty acid + Sphinganine | cytoplasm | - | LOC100501848 [GRMZM2G022904] or LOC100501848 [GRMZM2G022904] | -
R02976_c: ATP:sphinganine 1-phosphotransferase | ATP + Sphinganine <=> ADP + 2 H+ + Sphinganine 1-phosphate | cytoplasm | - | LOC103630432 [GRMZM2G059285] | -
R02464_c: Sphinganine-1-phosphate pamlmitaldehyde-lyase | Sphinganine 1-phosphate => Ethanolamine phosphate + Hexadecanal | cytoplasm | - | LOC100383727 [GRMZM2G520535] | -
R06519_c: rxn07109 | Oxygen + Hydrogen-donor + Dihydroceramide => 2 H2O + Hydrogen-acceptor + N-Acylsphingosine | cytoplasm | - | - | -

Genes: LOC103647427, LOC732837, LOC541990, LOC100216831, LOC103650740, LOC542587, LOC541828, LOC541991, LOC100383727, LOC103646858, LOC103630432, LOC100273383, LOC541968, LOC100272844, LOC100283257, GRMZM2G163338, LOC100217128, LOC100274592, LOC100191657, GRMZM2G043762, LOC100501848